# ath-miR774a

Organism: Arabidopsis thaliana
Source: miRTarBase

Repressed targets (1):
- AT3G19890, F-box family protein: Degradome (Functional MTI (Weak)), PMID 18542052
